Complex: HES1 promoter-Notch enhancer complex
Species: Homo sapiens
Database: CORUM
Description: After Notch signaling endogenous CDK8 is recruited to the HES1 promoter (a Notch target gene) together with Notch and MAM. Signaling also induces binding of SKIP, as well as two transcription elongation factors, P-TEFb and FACT.
Functions: DNA binding; nucleus; Notch signaling pathway; positive regulation of DNA-templated transcription
Purification: chromatin immunoprecipitation assay
Reference: PMID 15546612

Subunits (13):
- INPP5K (inositol polyphosphate-5-phosphatase K): Inositol polyphosphate 5-phosphatase K
- SUPT6H (SPT6 homolog, histone chaperone and transcription elongation factor): Transcription elongation factor SPT6
- MAML1 (mastermind like transcriptional coactivator 1): Mastermind-like protein 1
- CDK9 (cyclin dependent kinase 9): Cyclin-dependent kinase 9
- CCNT1 (cyclin T1): Cyclin-T1
- CDK7 (cyclin dependent kinase 7): Cyclin-dependent kinase 7
- EP300 (EP300 lysine acetyltransferase): Histone acetyltransferase p300
- MED1 (mediator complex subunit 1): Mediator of RNA polymerase II transcription subunit 1
- SUPT16H (SPT16 homolog, facilitates chromatin remodeling subunit): FACT complex subunit SPT16
- CDK8 (cyclin dependent kinase 8): Cyclin-dependent kinase 8
- RBPJ (recombination signal binding protein for immunoglobulin kappa J region): Recombining binding protein suppressor of hairless
- NOTCH1 (notch receptor 1): Neurogenic locus notch homolog protein 1
- POLR2A (RNA polymerase II subunit A): DNA-directed RNA polymerase II subunit RPB1
